Mitochondrial oxidants induces selective insulin resistance
Mitochondrial oxidative stress causes insulin resistance without disrupting oxidative phosphorylation. Daniel J. Fazakerley, et al. J Biol Chem. 2018 May 11;293(19):7315-7328. PMC5950018, F5

Mitochondrial oxidants induces selective insulin resistance. MitoPQ generates oxidants (O2˙̄ and H2O2; denoted by O2˙̄) in the mitochondrial matrix without impairing oxidative phosphorylation. Mitochondrial oxidants inhibit insulin-stimulated GLUT4 translocation and glucose uptake in adipocytes and myocytes, but AMPK-stimulated GLUT4 translocation is not impaired. MitoPQ did not impair insulin signaling to TBC1D4 or Akt-mediated activation of protein synthesis and inhibition of lipolysis, indicating that mitochondrial oxidants impair processes downstream of TBC1D4 phosphorylation in the insulin-regulated GLUT4 trafficking pathway.

Automatic matches of the figure's words to Homo sapiens gene names (unchecked): AKT2, PRKAG3, TBC1D1, TBC1D4, AKT1, AKT3, PRKAB2, PRKAG2, SLC2A4, PRKAB1, PRKAG1, PRKAA2, PRKAA1
